Curated chemical-gene interactions, Comparative Toxicogenomics Database
Organism: Rattus norvegicus

The compound results in increased expression of protein:
- Pcna (PMID 9022123)

Interactions in context:
- Cysteine inhibits the reaction [the compound results in increased expression of PCNA protein] (PMID 9022123)

Compound: captafol (MeSH C001614)
